RHEA:60844: a 5'-end diphospho-guanosine in mRNA + GTP + H(+) = a 5'-end (5'-triphosphoguanosine)-guanosine in mRNA + diphosphate

Left side:
- a 5'-end diphospho-guanosine in mRNA: GENERIC:15679; reactive part a 5'-end diphospho-guanosine residue (CHEBI:143970)
- GTP [GTP(4−)]: CHEBI:37565; formula C10H12N5O14P3, charge -4; SMILES Nc1nc2c(ncn2[C@@H]2O[C@H](COP(=O)([O-])OP(=O)([O-])OP(=O)([O-])[O-])[C@@H](O)[C@H]2O)c(=O)[nH]1
- H(+) [hydron]: CHEBI:15378; formula H, charge 1; SMILES [H+]
Right side:
- a 5'-end (5'-triphosphoguanosine)-guanosine in mRNA: GENERIC:15681; reactive part a 5'-end (5'-triphospho-guanosine)-guanosine residue (CHEBI:143971)
- diphosphate [diphosphate(3−)]: CHEBI:33019; formula HO7P2, charge -3; SMILES O=P([O-])([O-])OP(=O)([O-])O
Reaction SMILES (left to right): *O[C@H]1[C@@H](O)[C@H](N2/C=N\C3=C2N=C(N)NC3=O)O[C@@H]1COP(=O)([O-])OP(=O)([O-])[O-].NC1=NC2=C(N=CN2[C@@H]2O[C@H](COP(=O)([O-])OP(=O)([O-])OP(=O)([O-])[O-])[C@@H](O)[C@H]2O)C(=O)N1.[H+]>>*O[C@H]1[C@@H](O)[C@H](N2/C=N\C3=C2N=C(N)NC3=O)O[C@@H]1COP(=O)([O-])OP(=O)([O-])OP(=O)([O-])OC[C@H]1O[C@@H](N2C=NC3=C2N=C(N)NC3=O)[C@H](O)[C@@H]1O.O=P([O-])([O-])OP(=O)([O-])O
Status: approved, chemically balanced.
Gene Ontology function: GO:0004484 mRNA guanylyltransferase activity
Comment: Multi-step reaction: RHEA:19881 and RHEA:60848
Specific form of: a 5'-end diphospho-(purine-ribonucleoside) in mRNA + GTP + H(+) = a 5'-end (5'-triphosphoguanosine)-(purine-ribonucleoside) in mRNA + diphosphate (RHEA:54592)

Literature: PMID:1058472, PMID:9200605, PMID:21683636, PMID:27317694, PMID:21956912, PMID:1194287, PMID:629955, PMID:3029058, PMID:1194286
